NPAS3 (neuronal PAS domain protein 3)
Homo sapiens, OmniPath curated transcription factor targets

Targets, with the resources that list them (1):
- VGF (VGF nerve growth factor inducible): CollecTRI, DoRothEA, TRRUST; PMID 21709683
